HMGB1, a Nuclear Damage-Associated Molecular Pattern Molecule, in the Pathogenesis of Lung Diseases
The Role of HMGB1, a Nuclear Damage-Associated Molecular Pattern Molecule, in the Pathogenesis of Lung Diseases. Mao Wang, et al. Antioxid Redox Signal. 2019 Nov 1;31(13):954-993. PMC6765066, F13

HMGB1 as a therapeutic target in pulmonary diseases. Preexisting trauma, exposure to toxicants, PAMPs, or DAMPs can induce the release of HMGB1, either active or passively, and subsequently the accumulation of HMGB1 in the airways of patients with pulmonary diseases. Post-translational modifications such as hyperacetylation and phosphorylation result in the translocation of HMGB1 into the cytoplasm, where HMGB1 can be actively released. The hyperacetylation of HMGB1 can be decreased by silent mating type information regulation 2 homolog 1 (SIRT)-1 activators (e.g., resveratrol), NF-κB inhibitors (e.g., ethyl pyruvate, GTS-21, naringin, hesperidin, FPS-ZMI), Nrf2 activators (e.g., baicalin, glycyrrhizin, hydrogen sulfide gas, resveratrol), and ODSH. Antioxidants (e.g., ascorbic acid, sulforaphane), as well as other compounds (e.g., vitamin D, insulin), can also inhibit the cytoplasmic translocation of HMGB1. Similar to antibodies, compounds such as ODSH, glycyrrhizin, and thrombomodulin can bind directly to, neutralize, or inactivate extracellular HMGB1, thereby decreasing the binding of HMGB1 to its receptors. Extracellular HMGB1 can bind to TLR2, TLR4, TLR9, and RAGE receptors to activate pathways involved in inflammation, tissue injury, and tissue remodeling. Following the binding of HMGB1 to TLR2 and TLR4, it can activate the NF-κB pathway, which ultimately increases the expression and secretion of proinflammatory mediators and further augments the secretion of HMGB1, creating a deleterious feedback cycle. Also, HMGB1 can bind with RAGE receptors and activate MAPK-dependent pathways that mediate tissue injury and remodeling. MAPK inhibitors (e.g., ulinastatin, naringin) can decrease the accumulation of airway HMGB1. The accumulation of airway HMGB1 and proinflammatory mediators increases the levels of ROS, MMP9, heat shock proteins, and certain proteases that produce oxidative stress, inflammation, tissue injury, and vascular remodeling. NF-κB inhibitors (e.g., ethyl pyruvate, GTS-21, naringin, hesperidin, FPS-ZMI) can attenuate cytokine and HMGB1 airway accumulation. Antioxidants, PPAR-γ, and Nrf2 activators (e.g., vitamin D, glycyrrhizin, baicalin, resveratrol, ethyl pyruvate) can decrease inflammation, lung injury, and remodeling by decreasing oxidative stress induced by the accumulation of HMGB1 in the airways. FPS-ZMI, N-benzyl-4-chloro-N-cyclohexylbenzamide; Nrf2, nuclear factor erythroid 2-related factor 2; PPAR, peroxisome proliferator-activated receptor.

Possible Homo sapiens genes, matched automatically to the figure's text: HMGB1, SIRT1, CXCL8, IL1B, MPO, MMP9, IL6, TLR2, TLR4, TLR9
